Equation: N-acetyl-alpha-D-glucosaminyl-di-trans,octa-cis-undecaprenyl diphosphate + UDP-alpha-D-galactose = alpha-D-Gal-(1->3)-alpha-D-GlcNAc-di-trans,octa-cis-undecaprenyl diphosphate + UDP + H(+)
Left side:
- N-acetyl-alpha-D-glucosaminyl-di-trans,octa-cis-undecaprenyl diphosphate [N-acetyl-α-D-glucosaminyl-1-diphospho-ditrans,polycis-undecaprenol(2−)]: CHEBI:62959; formula C63H103NO12P2, charge -2; SMILES CC(=O)N[C@H]1[C@@H](OP(=O)([O-])OP(=O)([O-])OC/C=C(/C)CC/C=C(/C)CC/C=C(/C)CC/C=C(/C)CC/C=C(/C)CC/C=C(/C)CC/C=C(/C)CC/C=C(/C)CC/C=C(\C)CC/C=C(\C)CCC=C(C)C)O[C@H](CO)[C@@H](O)[C@@H]1O
- UDP-alpha-D-galactose [UDP-α-D-galactose(2−)]: CHEBI:66914; formula C15H22N2O17P2, charge -2; SMILES O=c1ccn([C@@H]2O[C@H](COP(=O)([O-])OP(=O)([O-])O[C@H]3O[C@H](CO)[C@H](O)[C@H](O)[C@H]3O)[C@@H](O)[C@H]2O)c(=O)[nH]1
Right side:
- alpha-D-Gal-(1->3)-alpha-D-GlcNAc-di-trans,octa-cis-undecaprenyl diphosphate [α-D-Gal-(1→3)-α-D-GlcNAc-diphospho-ditrans,octacis-undecaprenol(2−)]: CHEBI:133491; formula C69H113NO17P2, charge -2; SMILES CC(=O)N[C@H]1[C@@H](OP(=O)([O-])OP(=O)([O-])OC/C=C(/C)CC/C=C(/C)CC/C=C(/C)CC/C=C(/C)CC/C=C(/C)CC/C=C(/C)CC/C=C(/C)CC/C=C(/C)CC/C=C(\C)CC/C=C(\C)CCC=C(C)C)O[C@H](CO)[C@@H](O)[C@@H]1O[C@H]1O[C@H](CO)[C@H](O)[C@H](O)[C@H]1O
- UDP [UDP(3−)]: CHEBI:58223; formula C9H11N2O12P2, charge -3; SMILES O=c1ccn([C@@H]2O[C@H](COP(=O)([O-])OP(=O)([O-])[O-])[C@@H](O)[C@H]2O)c(=O)[nH]1
- H(+) [hydron]: CHEBI:15378; formula H, charge 1; SMILES [H+]
Reaction SMILES (left to right): CC(=O)N[C@H]1[C@@H](OP(=O)([O-])OP(=O)([O-])OC/C=C(/C)CC/C=C(/C)CC/C=C(/C)CC/C=C(/C)CC/C=C(/C)CC/C=C(/C)CC/C=C(/C)CC/C=C(/C)CC/C=C(\C)CC/C=C(\C)CCC=C(C)C)O[C@H](CO)[C@@H](O)[C@@H]1O.O=C1C=CN([C@@H]2O[C@H](COP(=O)([O-])OP(=O)([O-])O[C@H]3O[C@H](CO)[C@H](O)[C@H](O)[C@H]3O)[C@@H](O)[C@H]2O)C(=O)N1>>CC(=O)N[C@H]1[C@@H](OP(=O)([O-])OP(=O)([O-])OC/C=C(/C)CC/C=C(/C)CC/C=C(/C)CC/C=C(/C)CC/C=C(/C)CC/C=C(/C)CC/C=C(/C)CC/C=C(/C)CC/C=C(\C)CC/C=C(\C)CCC=C(C)C)O[C@H](CO)[C@@H](O)[C@@H]1O[C@H]1O[C@H](CO)[C@H](O)[C@H](O)[C@H]1O.O=C1C=CN([C@@H]2O[C@H](COP(=O)([O-])OP(=O)([O-])[O-])[C@@H](O)[C@H]2O)C(=O)N1.[H+]
Status: approved, chemically balanced.

Enzymes curated in Swiss-Prot (1 proteins, 1 organisms):
- Escherichia coli: wclR (B5T072; physiological direction left-to-right; experimental; PMID:27196310)

Literature: PMID:27196310

Enzyme classification: EC 2.4.1.343, UDP-Gal:alpha-D-GlcNAc-diphosphoundecaprenol alpha-1,3-galactosyltransferase
Cross-references: MetaCyc RXN-18119
Rhea entry RHEA:50620.
